ran (ZFIN:ZDB-GENE-990415-88)
GO-CAM causal activity model. Organism: Danio rerio.

Annotated activities:
- ran acts causally upstream of or within retina development in camera-type eye [PMID 26864484]
- ran acts causally upstream of or within neural retina development [PMID 26864484]
- ran has protein binding; input arl6ip1 [PMID 26864484]